EC 1.14.99.63: beta-carotene 4-ketolase

Other names: beta-C-4 oxygenase; beta-carotene ketolase
Class: Oxidoreductases (EC 1.-.-.-) > Acting on paired donors, with incorporation or reduction of molecular oxygen. The oxygen incorporated need not be derived from O2 (EC 1.14.-.-) > Miscellaneous (EC 1.14.99.-)
Reaction catalysed:
- all-trans-beta-carotene + 2 AH2 + 2 O2 = echinenone + 2 A + 3 H2O
- echinenone + 2 AH2 + 2 O2 = canthaxanthin + 2 A + 3 H2O
Rhea reactions: all-trans-beta-carotene + 2 AH2 + 2 O2 = echinenone + 2 A + 3 H2O (RHEA:55660); echinenone + 2 AH2 + 2 O2 = canthaxanthin + 2 A + 3 H2O (RHEA:55664)
Comments:
- The enzyme, studied from algae, plants, fungi, and bacteria, adds an oxo group at position 4 of a carotenoid beta ring.
- It is involved in the biosynthesis of carotenoids such as astaxanthin and flexixanthin.
- The enzymes does not act on beta rings that are hydroxylated at position 3, such as in zeaxanthin (cf. EC 1.14.99.64).
- The enzyme from the yeast Xanthophyllomyces dendrorhous is bifuntional and also catalyzes the activity of EC 1.14.15.24.
Pathways recorded on its proteins:
- Carotenoid biosynthesis; astaxanthin biosynthesis (4)
- Carotenoid biosynthesis (2)

Swiss-Prot proteins (6 in 5 organisms):
- Chlamydomonas reinhardtii (Chlamydomonas smithii): BKT (Q4VKB4)
- Haematococcus lacustris (Green alga) (Haematococcus pluvialis): BKT3 (Q6J3N5), Q39982
- Paracoccus sp. (strain N81106 / MBIC 01143) (Agrobacterium aurantiacum): crtW (P54972)
- Paracoccus sp. (strain PC1) (Alcaligenes sp. (strain PC1)): Q44261
- Protosiphon botryoides (Green alga): BKT (G3F5K2)
